Reaction: (S)-lactate (MNXM1371363) + 2 an oxidized c-type cytochrome (MNXM230) = 2 H(+) (MNXM1) + pyruvate (MNXM23) + 2 Cytochromes-C-Reduced (MNXM537)
Mass and charge balanced.

The same reaction in each source database:
- ModelSEED: L-Lactate + 2 Cytochromes-C-Oxidized = Pyruvate + 2 H+ + 2 Cytochromes-C-Reduced

Names: L-lactate dehydrogenase (cytochrome); (S)-lactate:ferricytochrome-c 2-oxidoreductase; L(+)-lactate:cytochrome c oxidoreductase; L-LACTATE-DEHYDROGENASE-CYTOCHROME-RXN.c; L-lactate cytochrome c oxidoreductase; L-lactate cytochrome c reductase; cytochrome b2 (flavin-free derivative of flavocytochrome b2); dehydrogenase, lactate (cytochrome); flavocytochrome b2; lactate dehydrogenase (cytochrome); lactic acid dehydrogenase; lactic cytochrome c reductase
EC numbers: 1.1.2.3 (L-lactate dehydrogenase (cytochrome))
Source identifiers: ModelSEED rxn20010
MetaNetX MNXR175537
